Regulator: orotate
Type: small molecule
Organism: Homo sapiens
Identifier: CHEBI:30839

Targets:
orotate (small molecule) up-regulates the quantity of orotidine 5'-phosphate(3-) (small molecule) as its precursor. PMID 2912371